# SCRIB-TSHR complex

Organism: Homo sapiens
Source: CORUM
Cell line: HEK293 cells
Purification: coimmunoprecipitation
Reference: PMID 15775968

hScrib directly binds to TSHR, inhibits basal receptor endocytosis and promotes recycling, and thus TSHR signalling, at the cell membrane (PMID: 15775968).

Subunits (2):
- SCRIB (scribble planar cell polarity protein): Protein scribble homolog
- TSHR (thyroid stimulating hormone receptor): Thyrotropin receptor

Functions: regulation of receptor recycling; G protein-coupled receptor signaling pathway; thyroid-stimulating hormone signaling pathway
